# LRRC4C
Organism: Homo sapiens

Complexes listed under this subunit:
1. LRRC4C x2, NTNG1 x2 [PDB; PDB:3zyj]